Pathway figure: Chronic infection of H
Paper: Molecular mechanism of Helicobacter pylori-induced autophagy in gastric cancer. Fan Zhang, et al. Oncol Lett. 2019 Dec;18(6):6221-6227. PMC6865805, F2
Text mining of the figure suggests these Homo sapiens genes: ATG12, ATG5, ATG16L1, MTOR

Caption: Chronic infection of H. pylori can inhibit autophagy. Autophagy-associated proteins are the targets of miR-30d and miR-30b, inhibiting autophagosome formation. Autophagy is disrupted by the prolonged co-culture of VacA since cathepsin D expression is inhibited in autophagosomes. The expression of the autophagic proteins is downregulated by the Akt signaling pathway during chronic CagA+ H. pylori infection. VacA, vacuolating cytotoxin; CagA, cytotoxin-associated gene A; ULK, Unc-51-like kinase 1; LC3, microtubule-associated protein light chain 3; ATG5, autophagy related 5; ATG12, autophagy related 12; ATG16L1, autophagy related 16 like 1; mir-30b, microRNA-30b; mir-30d, microRNA-30d.
